pelargonidin-3-glucoside
organism not stated, Comparative Toxicogenomics Database, MeSH C078485

Interactions in context:
- pelargonidin-3-glucoside inhibits the reaction [Peroxynitrous Acid results in decreased phosphorylation of AKT1 protein] (PMID 22959858)
